MNXR198586: 3-Methyl-2-oxopentanoate:lipoamide oxidoreductase(decarboxylating and acceptor-2-methylpropanoylating)

Reaction: (R)-lipoamide (MNXM1024) + 3-methyl-2-oxopentanoate (MNXM1363844) + H(+) (MNXM1) = CO2 (MNXM13) + S(8)-(2-methylbutanoyl)dihydrolipoamide (MNXM9096)
Mass and charge balanced.
Compounds:
- (R)-lipoamide (MNXM1024; chebi:83094), C8H15NOS2, charge 0, SMILES NC(=O)CCCC[C@@H]1CCSS1
- 3-methyl-2-oxopentanoate (MNXM1363844; chebi:28654), C6H9O3, charge -1, SMILES CCC(C)C(=O)C(=O)[O-]
- H(+) (MNXM1; mnx:PROTON), H, charge 1, SMILES [H+]
- CO2 (MNXM13; chebi:16526), CO2, charge 0, SMILES O=C=O
- S(8)-(2-methylbutanoyl)dihydrolipoamide (MNXM9096; chebi:28692), C13H25NO2S2, charge 0, SMILES CCC(C)C(=O)SCCC(S)CCCCC(N)=O
EC numbers: 1.2.4.4 (3-methyl-2-oxobutanoate dehydrogenase (2-methylpropanoyl-transferring))

The same reaction in each source database:
- BiGG 3M2OPLOXRD (3-Methyl-2-oxopentanoate:lipoamide oxidoreductase(decarboxylating and acceptor-2-methylpropanoylating)): CO2 CO2 + S-(2-Methylbutanoyl)-dihydrolipoamide = (S)-3-Methyl-2-oxopentanoate + H+ + Lipoamide C8H15NOS2
- BiGG r0670 ((S)-3-Methyl-2-oxopentanoate:[dihydrolipoyllysine-residue (2-methylpropanoyl)transferase] lipoyllysine 2-oxidoreductase (decarboxylating, acceptor-2-methylpropanoylating)): CO2 CO2 + S-(2-Methylbutanoyl)-dihydrolipoamide = (S)-3-Methyl-2-oxopentanoate + H+ + Lipoamide C8H15NOS2
- ModelSEED rxn31250 (2-oxoisovalerate dehydrogenase, putative / 3-methyl-2-oxobutanoate dehydrogenase, putative / branched-chain alpha-keto acid dehydrogenase E1 alpha subunit, putative; R_R04225_c): H+ + Lipoamide + 3-Methyl-2-oxopentanoate = CO2 + S-(2-Methylbutanoyl)-dihydrolipoamide
